MNXR174600: Mg2+-ATPase

Reaction: H(+) (MNXM1) [side 1] + 1-octadecanoyl-2-(9Z-octadecenoyl)-sn-glycero-3-phospho-L-serine (MNXM32529) [side 2] + ADP (MNXM40333) [side 1] + phosphate (MNXM9) [side 1] = 1-octadecanoyl-2-(9Z-octadecenoyl)-sn-glycero-3-phospho-L-serine (MNXM32529) [side 1] + ATP (MNXM3) [side 1] + H2O (WATER) [side 1]
Mass and charge balanced. Transport between compartments.
Compounds:
- H(+) (MNXM1; mnx:PROTON), H, charge 1, SMILES [H+]
- 1-octadecanoyl-2-(9Z-octadecenoyl)-sn-glycero-3-phospho-L-serine (MNXM32529; chebi:78260), C42H79NO10P, charge -1, SMILES CCCCCCCC/C=C\CCCCCCCC(=O)O[C@H](COC(=O)CCCCCCCCCCCCCCCCC)COP(=O)([O-])OC[C@H]([NH3+])C(=O)[O-]
- ADP (MNXM40333; chebi:456216), C10H12N5O10P2, charge -3, SMILES NC1=NC=NC2=C1N=CN2[C@@H]1O[C@H](COP(=O)([O-])OP(=O)([O-])[O-])[C@@H](O)[C@H]1O
- phosphate (MNXM9; chebi:43474), HO4P, charge -2, SMILES [H]OP(=O)([O-])[O-]
- ATP (MNXM3; chebi:30616), C10H12N5O13P3, charge -4, SMILES NC1=NC=NC2=C1N=CN2[C@@H]1O[C@H](COP(=O)([O-])OP(=O)([O-])OP(=O)([O-])[O-])[C@@H](O)[C@H]1O
- H2O (WATER; mnx:WATER), H2O, charge 0, SMILES [H]O[H]
EC numbers: 3.6.3.1 (Transferred entry: 7.6.2.1)

The same reaction in each source database:
- ModelSEED rxn18273 (Mg2+-ATPase; 3.6.3.1-RXN.ce.metaexp.CPD-8336_CPD-8336; ATP phosphohydrolase (phospholipid-flipping); aminophospholipid-transporting ATPase; flippase; phospholipid-translocating ATPase): H2O [inside] + ATP [inside] + 1-18:0-2-18:1-phosphatidylserine [inside] = ADP [inside] + Phosphate [inside] + H+ [inside] + 1-18:0-2-18:1-phosphatidylserine [outside]
